C-X-C chemokine receptor type 5
Homo sapiens, CORUM

CXCR5 and EBI2 form homo- and heterodimers. EBI2 expression modulated CXCR5 homodimeric complexes. HEK293T cells expressing CXCR5/EBI2 and primary activated murine B cells both down-modulated CXCR5-mediated responses, such as Ca(2+) flux, cell migration, and MAPK activation; this modulation did not occur when primary B cells were obtained from EBI2-/- mice. The mechanism involves a reduction in binding affinity of the ligand (CXCL13) for CXCR5 and in the efficacy of G-protein activation in CXCR5/EBI2-coexpressing cells. These findings identify CXCR5/EBI2 heterodimers as functional units that contribute to the plasticity of CXCL13-mediated B-cell responses (PMID: 22913878).

Synonyms: CXCR5 homodimer
Functions: G protein-coupled receptor signaling pathway; chemokine-mediated signaling pathway
Cell line: HEK293T cells
Purification: fluorescent resonance energy transfer
Reference: PMID 22913878

Subunits (1):
- CXCR5 (C-X-C motif chemokine receptor 5): C-X-C chemokine receptor type 5; 2 copies
